MNXR207132: reaction in the MetaNetX namespace

Reaction: 3-Oxododecanoyl-ACP (MNXM1563648) + NADPH (MNXM738702) = D-3-Hydroxydodecanoyl-ACP (MNXM1563649) + NADP(+) (MNXM5)
Not balanced or not checked.
Compounds:
- 3-Oxododecanoyl-ACP (MNXM1563648; vmhM:HC01599), C12H21O2S*, charge 0, SMILES [*]SC(=O)CC(=O)CCCCCCCCC
- NADPH (MNXM738702; chebi:57783), C21H26N7O17P3, charge -4, SMILES NC(=O)C1=CN([C@@H]2O[C@H](COP(=O)([O-])OP(=O)([O-])OC[C@H]3O[C@@H](N4C=NC5=C4N=CN=C5N)[C@H](OP(=O)([O-])[O-])[C@@H]3O)[C@@H](O)[C@H]2O)C=CC1
- D-3-Hydroxydodecanoyl-ACP (MNXM1563649; vmhM:HC01600), C12H23O2S*, charge 0, SMILES [*]SC(=O)C[C@H](O)CCCCCCCCC
- NADP(+) (MNXM5; chebi:58349), C21H25N7O17P3, charge -3, SMILES NC(=O)C1=CC=C[N+]([C@@H]2O[C@H](COP(=O)([O-])OP(=O)([O-])OC[C@H]3O[C@@H](N4C=NC5=C4N=CN=C5N)[C@H](OP(=O)([O-])[O-])[C@@H]3O)[C@@H](O)[C@H]2O)=C1

The same reaction in each source database:
- VMH r0769: Nicotinamide adenine dinucleotide phosphate + D-3-Hydroxydodecanoyl-ACP => h + Nicotinamide adenine dinucleotide phosphate - reduced + 3-Oxododecanoyl-ACP
